Reaction: 2 oxidized [2Fe-2S]-[ferredoxin] + 2-methoxy-6-(all-trans-heptaprenyl)benzene-1,4-diol + H2O = 2 reduced [2Fe-2S]-[ferredoxin] + O2 + 2-methoxy-6-(all-trans-heptaprenyl)phenol
Not balanced or not checked.

The same reaction in each source database:
- Rhea: 2-methoxy-6-(all-trans-heptaprenyl)phenol + 2 reduced [2Fe-2S]-[ferredoxin] + O2 + 2 H(+) = 2-methoxy-6-(all-trans-heptaprenyl)benzene-1,4-diol + 2 oxidized [2Fe-2S]-[ferredoxin] + H2O

Names: 2-methoxy-6-polyprenylphenol 4-hydroxylase
EC numbers: 1.14.15.46 (2-methoxy-6-polyprenylphenol 4-hydroxylase)
Source identifiers: Rhea 81283
MetaNetX MNXR203330
